miRNAs modulate monocyte/macrophage function to affect inflammation in DN
MicroRNAs as Regulators of Immune and Inflammatory Responses: Potential Therapeutic Targets in Diabetic Nephropathy. Hong Zhou, et al. Front Cell Dev Biol. 2020;8:618536. PMC7868417, F2

miRNAs modulate monocyte/macrophage function to affect inflammation in DN. In the diabetic state, chronic hyperglycaemia activates NF-κB through multiple intracellular signaling pathways, such as ROS/NO, AGE-RAGE, the Hexo/Poly pathway, and the PKC pathway. Then, NF-κB moves into the nucleus to enhance the expression of several pro-inflammatory genes (TNF-α, IL-1β, IL-6, and IL-18). These pro-inflammatory cytokines contribute to M1 macrophage polarization and NLRP3 inflammasome activation, causing macrophage infiltration and renal inflammation. NF-κB binds to the 3′-UTR of miR-146a to promote its transactivation, and upon processing and maturation, miR-146a enters the cytoplasm and prevents the translation of IRAK1 and TRAF6 mRNAs. Both IRAK1 and TRAF6 activate IKKs, which in turn phosphorylate IκB to release NF-κB. Subsequently, the released NF-κB reduces inflammation to ameliorate diabetic renal inflammation. AGEs, advanced glycation end products; DN, diabetic nephropathy; Hexo/Poly, hexosamines and polyols; IKKs, IκB kinases; IRAK1, interleukin receptor associated kinase 1; NF-κB, nuclear factor kappa-B; NLRP3, NLR family pyrin domain containing 3; PKC, protein kinase C; RAGE, advanced glycation end products and its acceptor; ROS/NO, reactive oxygen species/nitric oxide; TNF-α, tumor necrosis factor-α; TRAF6, tumor necrosis factor receptor associated factor 6.
